IRF1 (interferon regulatory factor 1)
Signalling relations curated in SPIKE. Organism: Homo sapiens.

- Member of: IFN regulatory factors (family)
- Upstream: STAT1 activates (+) IRF1 by transcription regulation [Andersen 2008, PMID 17918184]
- Upstream: KPNA2 activates (+) IRF1 by physical interaction [Umegaki 2007, PMID 17255955]
- Upstream: NFkB activates (+) IRF1 by transcription regulation [Harada 1994, PMID 7507207]
- Downstream: IRF1 activates (+) ISG20 by transcription regulation [Espert 2004, PMID 15064705]
- Downstream: IRF1 activates (+) NOS2 by transcription regulation [Faure 1999, PMID 9988718]
- Downstream: IRF1 activates (+) TBC1D32 by transcription regulation [Frontini 2009, PMID 19129219]
- Downstream: IRF1 activates (+) CCNT2 by transcription regulation [Frontini 2009, PMID 19129219]
- Downstream: IRF1 activates (+) PSMA6 by transcription regulation [Frontini 2009, PMID 19129219]
- Downstream: IRF1 activates (+) NSMCE2 by transcription regulation [Frontini 2009, PMID 19129219]
- Downstream: IRF1 activates (+) TNFSF10 by transcription regulation [Frontini 2009, PMID 19129219]
- Downstream: IRF1 activates (+) CASP8 by transcription regulation [Frontini 2009, PMID 19129219] [Ruiz-Ruiz 2004, PMID 14993214]
- Downstream: IRF1 activates (+) H2BC5 by transcription regulation [Frontini 2009, PMID 19129219]
- Downstream: IRF1 activates (+) PCNA by transcription regulation [Frontini 2009, PMID 19129219]
- Downstream: IRF1 activates (+) LIG4 by transcription regulation [Frontini 2009, PMID 19129219]
- Downstream: IRF1 activates (+) BRIP1 by transcription regulation [Frontini 2009, PMID 19129219]
- Interacts with: ULK2 (Y2H) [PMID 17145710]